# BOS complex, NOMO3 variant
Type: complex
Organism: Homo sapiens
Identifier: SIGNOR-C578
Members: TMEM147, NOMO3, NCLN

Curated causal relations that act on it:
1. NCLN (BOS complex subunit NCLN) is a component of BOS complex, NOMO3 variant (complex).
  Evidence (PMID 36261522; Homo sapiens): Here we define the composition, function and assembly of a translocon specialized for multipass membrane protein biogenesis3. This 'multipass translocon' is distinguished by three components that selectively bind the ribosome-Sec61 complex during multipass protein synthesis: the GET- and EMC-like (GEL), protein associated with translocon (PAT) and back of Sec61 (BOS) complexes.
2. NOMO3 (BOS complex subunit NOMO3) is a component of BOS complex, NOMO3 variant (complex).
  Evidence (PMID 36261522; Homo sapiens): Here we define the composition, function and assembly of a translocon specialized for multipass membrane protein biogenesis3. This 'multipass translocon' is distinguished by three components that selectively bind the ribosome-Sec61 complex during multipass protein synthesis: the GET- and EMC-like (GEL), protein associated with translocon (PAT) and back of Sec61 (BOS) complexes.
3. TMEM147 (BOS complex subunit TMEM147) is a component of BOS complex, NOMO3 variant (complex).
  Evidence (PMID 36261522; Homo sapiens): Here we define the composition, function and assembly of a translocon specialized for multipass membrane protein biogenesis3. This 'multipass translocon' is distinguished by three components that selectively bind the ribosome-Sec61 complex during multipass protein synthesis: the GET- and EMC-like (GEL), protein associated with translocon (PAT) and back of Sec61 (BOS) complexes.